Organism: Matthiola incana (Common stock) (Cheiranthus incanus)

Member: Chalcone synthase, gene CHS, UniProt P17818, EC 2.3.1.74
  (E)-4-coumaroyl-CoA + 3 malonyl-CoA + 3 H(+) = 2',4,4',6'-tetrahydroxychalcone + 3 CO2 + 4 CoA [RHEA:11128]
  Function: The primary product of this enzyme is 4,2',4',6'-tetrahydroxychalcone (also termed naringenin-chalcone or chalcone) which can under specific conditions spontaneously isomerize into naringenin.
Member: Naringenin,2-oxoglutarate 3-dioxygenase, gene FHT, UniProt Q05965, EC 1.14.11.9
  a (2S)-flavan-4-one + 2-oxoglutarate + O2 = a (2R,3R)-dihydroflavonol + succinate + CO2 [RHEA:18621]
  Cofactors: Fe(2+), L-ascorbate
  Function: Catalyzes the 3-beta-hydroxylation of 2S-flavanones to 2R,3R-dihydroflavonols which are intermediates in the biosynthesis of flavonols, anthocyanidins, catechins and proanthocyanidins in plants.
Member: Flavonol synthase/flavanone 3-hydroxylase, UniProt O04395, EC 1.14.11.9, 1.14.20.6
  a (2R,3R)-dihydroflavonol + 2-oxoglutarate + O2 = a flavonol + succinate + CO2 + H2O [RHEA:21088]
  a (2S)-flavan-4-one + 2-oxoglutarate + O2 = a (2R,3R)-dihydroflavonol + succinate + CO2 [RHEA:18621]
  Cofactors: L-ascorbate, Fe cation
  Location: Cytoplasm
  Function: Catalyzes the formation of flavonols from dihydroflavonols. It can act on dihydrokaempferol to produce kaempferol, on dihydroquercetin to produce quercitin and on dihydromyricetin to produce myricetin.

Pathway: flavonoid biosynthesis (secondary metabolite biosynthesis) in Matthiola incana (Common stock) (Cheiranthus incanus).
